A compound

Properties
* Formula: C19H30O5
* Exact mass: 338.2093
* Mol weight: 338.44

Classification
* Phytochemical compounds > Terpenoids > Sesquiterpenoids (C15) > Others

This compound is Shiromodiol diacetate.
KEGG compound C09725

Cross-references
* CAS: 20071-58-3
* PubChem: 11913
* KNApSAcK: C00003187
* NIKKAJI: J987.387B
